Organism: Homo sapiens

Regulation collected from pathway and interaction resources:
1. [this gene product] ([this gene product]) acts on [this gene product] [CellChatDB, Cellinker, HINT, HPRD, Lit-BM-17; PMID 12121226, 32589946, 18261743, 20573953, 27036939, 7624364, 7854457, 21115007]
2. FGFR1 (Fibroblast growth factor receptor 1) acts on [this gene product] [BioGRID, HPRD, PhosphoPoint, Wang; PMID 12121226, 12791257]
3. FYN (Tyrosine-protein kinase Fyn) acts on [this gene product] [HPRD, PhosphoPoint; PMID 11839780, 9079653]
4. GDNF (Glial cell line-derived neurotrophic factor) activates [this gene product] [HPRD, SIGNOR; PMID 12837245, 15212950]
5. PRNP (Major prion protein) activates [this gene product] [HPRD, KEGG, SPIKE, Wang; PMID 15146195, 16713569]
6. PRNP (Alternative prion protein) activates [this gene product] [HPRD, KEGG, SPIKE, Wang; PMID 15146195, 16713569]
7. ST8SIA4 (CMP-N-acetylneuraminate-poly-alpha-2,8-sialyltransferase) acts on [this gene product] [HPRD, HPRD-phos; PMID 17623646, 9774483]
8. ARTN (Artemin) acts on [this gene product] [Cellinker; PMID 30853893]
9. MAPK1 (Mitogen-activated protein kinase 1) acts on [this gene product] [PhosphoSite; PMID 28193531]
10. NPTN (Neuroplastin) acts on [this gene product] [Cellinker, Wojtowicz2020; PMID 32822567]
11. PTPRZ1 (Receptor-type tyrosine-protein phosphatase zeta) acts on [this gene product] [connectomeDB2020; PMID 9117260]
12. Signalling regulators without a cited paper, each acts on [this gene product]: ATM [SPIKE]
13. Signalling regulators without a cited paper, each activates [this gene product]: BMP4, IL15 [Wang]
14. CUX1 (Homeobox protein cut-like 1) represses transcription of [this gene product] [ExTRI, PAZAR, Pavlidis2021, DoRothEA confidence D; PMID 7910552, 7916260, 1679021, 2325642]
15. CUX1 (Protein CASP) represses transcription of [this gene product] [ExTRI, PAZAR, Pavlidis2021, DoRothEA confidence D; PMID 7910552, 7916260, 1679021, 2325642]
16. NFKB1 complex induces transcription of [this gene product] [ExTRI, TRRUST; PMID 10828070, 12694399, 19091137, 9891013]
17. NFKB1+NFKB2 complex induces transcription of [this gene product] [ExTRI, TRRUST; PMID 10828070, 12694399, 19091137, 9891013]
18. NFKB1+REL complex induces transcription of [this gene product] [ExTRI, TRRUST; PMID 10828070, 12694399, 19091137, 9891013]
19. NFKB1+RELA complex induces transcription of [this gene product] [ExTRI, TRRUST; PMID 10828070, 12694399, 19091137, 9891013]
20. NFKB1+RELB complex induces transcription of [this gene product] [ExTRI, TRRUST; PMID 10828070, 12694399, 19091137, 9891013]
21. NFKB2 complex induces transcription of [this gene product] [ExTRI, TRRUST; PMID 10828070, 12694399, 19091137, 9891013]
22. NFKB2+REL complex induces transcription of [this gene product] [ExTRI, TRRUST; PMID 10828070, 12694399, 19091137, 9891013]
23. NFKB2+RELA complex induces transcription of [this gene product] [ExTRI, TRRUST; PMID 10828070, 12694399, 19091137, 9891013]
24. NFKB2+RELB complex induces transcription of [this gene product] [ExTRI, TRRUST; PMID 10828070, 12694399, 19091137, 9891013]
25. REL complex induces transcription of [this gene product] [ExTRI, TRRUST; PMID 10828070, 12694399, 19091137, 9891013]
26. RELA complex induces transcription of [this gene product] [ExTRI, TRRUST; PMID 10828070, 12694399, 19091137, 9891013]
27. RELA+RELB complex induces transcription of [this gene product] [ExTRI, TRRUST; PMID 10828070, 12694399, 19091137, 9891013]
28. RELB complex induces transcription of [this gene product] [ExTRI, TRRUST; PMID 10828070, 12694399, 19091137, 9891013]
29. REL+RELA complex induces transcription of [this gene product] [ExTRI, TRRUST; PMID 10828070, 12694399, 19091137, 9891013]
30. REL+RELB complex induces transcription of [this gene product] [ExTRI, TRRUST; PMID 10828070, 12694399, 19091137, 9891013]
31. RUNX1 (Runt-related transcription factor 1) induces transcription of [this gene product] [ExTRI, GEREDB, TRRUST, DoRothEA confidence D; PMID 16892559, 17431130, 19235015]
32. PAX2 (Paired box protein Pax-2) induces transcription of [this gene product] [GEREDB, TRRUST, DoRothEA confidence D; PMID 16406048, 19485921]
33. ALX4 (Homeobox protein aristaless-like 4) represses transcription of [this gene product] [ExTRI, SIGNOR; PMID 11696550]
34. AR (Androgen receptor) regulates transcription of [this gene product] [HTRIdb; PMID 20610535]
35. FOXP3 (Forkhead box protein P3) regulates transcription of [this gene product] [HTRIdb; PMID 20554955]
36. IRF9 (Interferon regulatory factor 9) induces transcription of [this gene product] [TRRUST, DoRothEA confidence D; PMID 17431130]
37. JUN (Transcription factor Jun) induces transcription of [this gene product] [ExTRI, GEREDB, NTNU.Curated; PMID 12101231]
38. LEF1 (Lymphoid enhancer-binding factor 1) induces transcription of [this gene product] [ExTRI, NTNU.Curated, Pavlidis2021, RegNetwork, SIGNOR, TRED, DoRothEA confidence D; PMID 11696550]
39. MYC (Myc proto-oncogene protein) represses transcription of [this gene product] [TFactS; PMID 11085504]
40. NFKB1 (Nuclear factor NF-kappa-B p105 subunit) induces transcription of [this gene product] [TRRUST, DoRothEA confidence D; PMID 19091137]
41. PAX8 (Paired box protein Pax-8) induces transcription of [this gene product] [ExTRI, ReMap, RegNetwork, TRED, TRRUST, DoRothEA confidence A; PMID 8071351]
42. PHOX2A (Paired mesoderm homeobox protein 2A) induces transcription of [this gene product] [Pavlidis2021; PMID 7910552]
43. RELA (Transcription factor p65) induces transcription of [this gene product] [JASPAR, TRRUST, DoRothEA confidence A; PMID 19091137]
44. SOX4 (Transcription factor SOX-4) induces transcription of [this gene product] [ExTRI, GEREDB, JASPAR, NTNU.Curated, TRRUST, DoRothEA confidence A; PMID 20049565]
45. hsa-miR-122a;hsa-miR-122 targets the mRNA of [this gene product] [miRTarBase; PMID 19296470]
46. hsa-miR-200c targets the mRNA of [this gene product] [miRTarBase; PMID 22707408]
47. hsa-miR-210-3p targets the mRNA of [this gene product] [miRTarBase; PMID 19826008]
48. hsa-miR-30a-5p targets the mRNA of [this gene product] [miRTarBase; PMID 26255203]
49. Glycosylation at Asn449 by ST8SIA4 [HPRD; PMID 17623646, 9774483]
50. Glycosylation at Asn459 by ST8SIA4 [HPRD; PMID 17623646, 9774483]
51. Phosphorylation at Thr803 by MAPK1 [PhosphoSite]

Intercellular roles and location: adhesion, cell adhesion, cell surface, cell surface ligand, extracellular, intracellular, peripheral, plasma membrane, plasma membrane peripheral, plasma membrane transmembrane, secreted, transmembrane, transmembrane predicted
NetPath pathways: Brain-derived neurotrophic factor (BDNF)

Target: NCAM1
Identifier: P13591
Protein name: Neural cell adhesion molecule 1